Relations of Homo sapiens HERC2P9 in Comparative Toxicogenomics Database, through Pathway Commons

HERC2P9 is affected by titanium dioxide [PMID 34973136].